Pathway figure: Selective Activation of the Wnt-Signaling Pathway as a Novel Therapy for the Treatment of Diabetic Retinopathy and Other Retinal Vascular Diseases
Paper: Selective Activation of the Wnt-Signaling Pathway as a Novel Therapy for the Treatment of Diabetic Retinopathy and Other Retinal Vascular Diseases. Huy Nguyen, et al. Pharmaceutics. 2022 Nov;14(11):2476. PMC9697247, F1
Possible Homo sapiens genes, matched automatically to the figure's text: GSK3B, APC, CTNNB1, LRP5, TSPAN12, RECK
Possible Mus musculus genes, matched automatically to the figure's text: Gsk3b, Apc, Ctnnb1, Lrp5, Tspan12, Wnt7a, Wnt7b, Reck

Caption: (A) WNT/β-catenin signal transduction. (B) Norrin signaling complex. (C) GPR124-RECK-WNT7A/B signaling complex. The drawings are for illustration purpose only, not drawn to scale nor are the epitopes/binding regions precisely mapped.
